A biochemical reaction

## Equation
S-Adenosyl-L-methionine + L-Histidine <=> N-[(3S)-3-Amino-3-carboxypropyl]-L-histidine + 5'-Methylthioadenosine

The reaction described above: S-adenosyl-L-methionine:L-histidine N-[(3S)-3-amino-3-carboxypropyl]-transferase
KEGG reaction R13680
